RHEA:76375: N-acetyl-D-muramoyl-L-alanyl-D-isoglutamine(out) + 3 H(+)(out) = N-acetyl-D-muramoyl-L-alanyl-D-isoglutamine(in) + 3 H(+)(in)

Participants:
- N-acetyl-D-muramoyl-L-alanyl-D-isoglutamine [N-acetyl-D-muramoyl-L-alanyl-D-isoglutamine(1−)] (outside): CHEBI:155830; formula C19H31N4O11, charge -1; SMILES CC(=O)N[C@H]1C(O)O[C@H](CO)[C@@H](O)[C@@H]1O[C@H](C)C(=O)N[C@@H](C)C(=O)N[C@H](CCC(=O)[O-])C(N)=O
- 3 x H(+) [hydron] (outside): CHEBI:15378; formula H, charge 1; SMILES [H+]
- N-acetyl-D-muramoyl-L-alanyl-D-isoglutamine [N-acetyl-D-muramoyl-L-alanyl-D-isoglutamine(1−)] (inside): CHEBI:155830; formula C19H31N4O11, charge -1; SMILES CC(=O)N[C@H]1C(O)O[C@H](CO)[C@@H](O)[C@@H]1O[C@H](C)C(=O)N[C@@H](C)C(=O)N[C@H](CCC(=O)[O-])C(N)=O
- 3 x H(+) [hydron] (inside): CHEBI:15378; formula H, charge 1; SMILES [H+]
Reaction SMILES (left to right): CC(=O)N[C@H]1C(O)O[C@H](CO)[C@@H](O)[C@@H]1O[C@H](C)C(=O)N[C@@H](C)C(=O)N[C@H](CCC(=O)[O-])C(N)=O.[H+].[H+].[H+]>>CC(=O)N[C@H]1C(O)O[C@H](CO)[C@@H](O)[C@@H]1O[C@H](C)C(=O)N[C@@H](C)C(=O)N[C@H](CCC(=O)[O-])C(N)=O.[H+].[H+].[H+]
Status: approved, transport across a membrane, chemically balanced.
Specific form of: N-acetyl-D-muramoyl-L-alanyl-D-isoglutamine(out) + n H(+)(out) = N-acetyl-D-muramoyl-L-alanyl-D-isoglutamine(in) + n H(+)(in) (RHEA:76371)

Enzymes curated in Swiss-Prot (5 proteins, 5 organisms):
- Homo sapiens (Human): SLC15A2, Solute carrier family 15 member 2 (Q16348; physiological direction left-to-right; experimental; PMID:20406817)
- Mus musculus (Mouse): Slc15a2, Solute carrier family 15 member 2 (Q9ES07; physiological direction left-to-right; experimental; PMID:29784761)
- Danio rerio (Zebrafish) (Brachydanio rerio): slc15a2, Solute carrier family 15 member 2 (B0S6T2; physiological direction left-to-right; by similarity)
- Oryctolagus cuniculus (Rabbit): SLC15A2, Solute carrier family 15 member 2 (P46029; physiological direction left-to-right; by similarity)
- Rattus norvegicus (Rat): Slc15a2, Solute carrier family 15 member 2 (Q63424; physiological direction left-to-right; by similarity)

Literature: PMID:29784761, PMID:20406817
